IGKV3-15: pathway-derived functional interactions
Reactome functional interaction network. Organism: Homo sapiens.

- IGKV3-15 acts on [catalysis, same complex, shared input] VAV2, VAV3.
- IGKV3-15 acts on [catalysis] C2, C4A, C4B, GAB2, GRAP2, ITK, LAT, LAT2, LCP2, PRKCQ, RAC1, SHC1, TEC.
- IGKV3-15 acts on and is acted on by [activation, catalysis, same complex, shared input] C1QA, C1QB, C1QC.
- IGKV3-15 acts on and is acted on by [catalysis, same complex, shared input] BLNK, BTK, CD247, CD3G, CD79A, CD79B, FCGR1A, FCGR2A, FCGR3A, GRB2, IGHD, IGHG1, IGHG2, IGHG3, IGHG4, IGHM, IGHV, IGHV1-2, IGHV1-46, IGHV1-69, IGHV2-5, IGHV2-70, IGHV3-11, IGHV3-13, IGHV3-23, IGHV3-30, IGHV3-33, IGHV3-48, IGHV3-53, IGHV3-7, IGHV3-9, IGHV4-34, IGHV4-39, IGHV4-59, IGHV7-81, IGKC, NCK1, PLCG1, PLCG2, SH3KBP1, SOS1, VAV1.
- IGKV3-15 acts on and is acted on by [catalysis, shared input] IGKV1-12, IGKV1-16, IGKV1-17, IGKV1-33, IGKV1-39, IGKV1-5, IGKV1D-12, IGKV1D-16, IGKV2-29, IGKV2-30, IGKV2D-28, IGKV2D-30, IGKV2D-40, IGKV3-11, IGKV3-20, IGKV3D-20, IGKV4-1, IGKV5-2, IGLC1, IGLC2, IGLC3, IGLC6, IGLC7, IGLV, IGLV1-40, IGLV1-44, IGLV1-47, IGLV1-51, IGLV2-11, IGLV2-14, IGLV2-23, IGLV2-8, IGLV3-1, IGLV3-19, IGLV3-21, IGLV3-25, IGLV3-27, IGLV6-57, IGLV7-43, V1-11, V1-13, V1-16, V1-20, V1-3, V1-5, V1-7, V1-9, V2-11, V2-15, V2-17, V2-19, V2-8, V3-2, V3-3, V3-4, V4-1, V4-2, V4-6, V5-1, V5-4, V5-6.
- IGKV3-15 inhibits (-) and is acted on by [catalysis, inhibition, same complex] LYN.
- IGKV3-15 inhibits (-) and is acted on by [catalysis, inhibition] BLK, FYN.
- IGKV3-15 is acted on by [activation] CRP.
- IGKV3-15 is acted on by [catalysis, inhibition, same complex, shared input] SYK.
- IGKV3-15 is acted on by [catalysis] FGR, HCK, SRC, YES1.
- IGKV3-15 is functionally linked, without direction, to [same complex, same reaction, shared input] CD22, PTPN6.
- IGKV3-15 is functionally linked, without direction, to [same complex, shared input] CRK, DOCK1, ELMO1, ELMO2, FCAMR, FCER1A, FCER1G, FCGR2B, MS4A2, PIK3CA, PIK3CB, PIK3R1, PIK3R2, SERPING1.
- IGKV3-15 is functionally linked, without direction, to [same complex] AMBP, C1R, C1S, IGHA1, IGHA2, IGHE, JCHAIN.
- IGKV3-15 is functionally linked, without direction, to [shared input] ACTR2, ACTR3, ARPC1A, ARPC1B, ARPC2, ARPC3, ARPC4, ARPC5, MYH2, MYO1C.